Participants:
- 1-hexadecanoyl-2-(5-oxopentanoyl)-sn-glycero-3-phosphate [1-palmitoyl-2-(5-oxovaleroyl)-sn-glycero-3-phosphate(2−)]: CHEBI:142760; formula C24H43O9P, charge -2; SMILES CCCCCCCCCCCCCCCC(=O)OC[C@H](COP(=O)([O-])[O-])OC(=O)CCCC=O
- NADPH [NADPH(4−)]: CHEBI:57783; formula C21H26N7O17P3, charge -4; SMILES NC(=O)C1=CN([C@@H]2O[C@H](COP(=O)([O-])OP(=O)([O-])OC[C@H]3O[C@@H](n4cnc5c(N)ncnc54)[C@H](OP(=O)([O-])[O-])[C@@H]3O)[C@@H](O)[C@H]2O)C=CC1
- H(+) [hydron]: CHEBI:15378; formula H, charge 1; SMILES [H+]
- 1-hexadecanoyl-2-(5-hydroxypentanoyl)-sn-glycero-3-phosphate [1-palmitoyl-2-(5-hydroxyvaleroyl)-sn-glycero-3-phosphate(2−)]: CHEBI:142761; formula C24H45O9P, charge -2; SMILES CCCCCCCCCCCCCCCC(=O)OC[C@H](COP(=O)([O-])[O-])OC(=O)CCCCO
- NADP(+) [NADP(3−)]: CHEBI:58349; formula C21H25N7O17P3, charge -3; SMILES NC(=O)c1ccc[n+]([C@@H]2O[C@H](COP(=O)([O-])OP(=O)([O-])OC[C@H]3O[C@@H](n4cnc5c(N)ncnc54)[C@H](OP(=O)([O-])[O-])[C@@H]3O)[C@@H](O)[C@H]2O)c1
Reaction SMILES (left to right): CCCCCCCCCCCCCCCC(=O)OC[C@H](COP(=O)([O-])[O-])OC(=O)CCCC=O.NC(=O)C1=CN([C@@H]2O[C@H](COP(=O)([O-])OP(=O)([O-])OC[C@H]3O[C@@H](N4C=NC5=C4N=CN=C5N)[C@H](OP(=O)([O-])[O-])[C@@H]3O)[C@@H](O)[C@H]2O)C=CC1.[H+]>>CCCCCCCCCCCCCCCC(=O)OC[C@H](COP(=O)([O-])[O-])OC(=O)CCCCO.NC(=O)C1=CC=C[N+]([C@@H]2O[C@H](COP(=O)([O-])OP(=O)([O-])OC[C@H]3O[C@@H](N4C=NC5=C4N=CN=C5N)[C@H](OP(=O)([O-])[O-])[C@@H]3O)[C@@H](O)[C@H]2O)=C1
Status: approved, chemically balanced.

Literature: PMID:17381426, PMID:15465833

These participants make up RHEA:58764: 1-hexadecanoyl-2-(5-oxopentanoyl)-sn-glycero-3-phosphate + NADPH + H(+) = 1-hexadecanoyl-2-(5-hydroxypentanoyl)-sn-glycero-3-phosphate + NADP(+)
